# TPP regulon

Organism: Prosthecochloris vibrioformis DSM 265
Source: RegPrecise 3
Regulator type: RNA regulatory element
Size: 1 genes in 1 operons
Method: comparative genomics reconstruction; positions are relative to the first gene's start codon

Regulated operons:
- thiC. Element: TCACATCTTGGGGGT... at -177 (score 62.8). Genes: thiC (Cvib_1273): Thiamin biosynthesis protein ThiC.

Biological process: Thiamine biosynthesis
Effector: Thiamine pyrophosphate
Regulator family: RF00059
Regulog: TPP - Chlorobiales
